MNXR182457: 4alpha-methyl-cholesta-8-enol 4- monooxygenase

Reaction: 2 H(+) + 3 O2 + 4alpha-methyl-5alpha-cholest-8-en-3beta-ol + 3 NADPH = 3 NADP(+) + 4alpha-carboxy-5alpha-cholest-8-ene-3beta-ol + 4 H2O
Mass and charge balanced.
Compounds:
- H(+) (MNXM1; mnx:PROTON), H, charge 1, SMILES [H+]
- O2 (MNXM735438; chebi:15379), O2, charge 0, SMILES O=O
- 4alpha-methyl-5alpha-cholest-8-en-3beta-ol (MNXM736087; chebi:87051), C28H48O, charge 0, SMILES CC(C)CCC[C@@H](C)[C@H]1CC[C@H]2C3=C(CC[C@]12C)[C@@]1(C)CC[C@H](O)[C@@H](C)[C@@H]1CC3
- NADPH (MNXM738702; chebi:57783), C21H26N7O17P3, charge -4, SMILES NC(=O)C1=CN([C@@H]2O[C@H](COP(=O)([O-])OP(=O)([O-])OC[C@H]3O[C@@H](N4C=NC5=C4N=CN=C5N)[C@H](OP(=O)([O-])[O-])[C@@H]3O)[C@@H](O)[C@H]2O)C=CC1
- NADP(+) (MNXM5; chebi:58349), C21H25N7O17P3, charge -3, SMILES NC(=O)C1=CC=C[N+]([C@@H]2O[C@H](COP(=O)([O-])OP(=O)([O-])OC[C@H]3O[C@@H](N4C=NC5=C4N=CN=C5N)[C@H](OP(=O)([O-])[O-])[C@@H]3O)[C@@H](O)[C@H]2O)=C1
- 4alpha-carboxy-5alpha-cholest-8-ene-3beta-ol (MNXM726071; chebi:87055), C28H45O3, charge -1, SMILES CC(C)CCC[C@@H](C)[C@H]1CC[C@H]2C3=C(CC[C@]12C)[C@@]1(C)CC[C@H](O)[C@@H](C(=O)[O-])[C@@H]1CC3
- H2O (WATER; mnx:WATER), H2O, charge 0, SMILES [H]O[H]
EC numbers: 1.14.13.72 (Transferred entry: 1.14.18.9)

The same reaction in each source database:
- ModelSEED rxn37752 (4alpha-methyl-cholesta-8-enol 4- monooxygenase; RXN-13710.c.araexp.NADP_NADPH): 3 NADPH + 3 O2 + 2 H+ + 4alpha-methyl-cholesta-8-enol = 4 H2O + 3 NADP + 4alpha-carboxy-5alpha-cholesta-8-en-3beta-ol
